MNXR110919: S-adenosyl-L-methionine:rRNA (guanine-N1-)-methyltransferase

Reaction: S-adenosyl-L-homocysteine (MNXM1102167) + rRNA containing N1-methylguanine (MNXM32859) = S-adenosyl-L-methionine (MNXM1363767) + rRNA (MNXM95734)
Not balanced or not checked.
Compounds:
- S-adenosyl-L-homocysteine (MNXM1102167; chebi:57856), C14H20N6O5S, charge 0, SMILES NC1=NC=NC2=C1N=CN2[C@@H]1O[C@H](CSCC[C@H]([NH3+])C(=O)[O-])[C@@H](O)[C@H]1O
- rRNA containing N1-methylguanine (MNXM32859; keggC:C04152), C21H32N5O20P3*2, charge 0, SMILES [*][C@@H]1O[C@H](COP(=O)(O)O[C@H]2[C@@H](O)[C@H](N3C=NC4=C3N=C(N)N(C)C4=O)O[C@@H]2COP(=O)(O)O[C@H]2[C@@H](O)[C@H]([*])O[C@@H]2COP(=O)(O)O)[C@@H](O)[C@H]1O
- S-adenosyl-L-methionine (MNXM1363767; chebi:59789), C15H23N6O5S, charge 1, SMILES C[S+](CC[C@H]([NH3+])C(=O)[O-])C[C@H]1O[C@@H](N2C=NC3=C2N=CN=C3N)[C@H](O)[C@@H]1O
- rRNA (MNXM95734; keggC:C00240), C15H25O16P2*3, charge 0, SMILES [*][C@@H]1O[C@H](COP(=O)(O)O[C@H]2[C@@H](O)[C@H]([*])O[C@@H]2COP(=O)(O)O[C@H]2[C@@H](O)[C@H]([*])O[C@@H]2CO)[C@@H](O)[C@H]1O
EC numbers: 2.1.1.187 (23S rRNA (guanine(745)-N(1))-methyltransferase); 2.1.1.188 (23S rRNA (guanine(748)-N(1))-methyltransferase); 2.1.1.51 (Transferred entry: 2.1.1.187 and 2.1.1.188)

The same reaction in each source database:
- KEGG R07233 (S-adenosyl-L-methionine:rRNA (guanine-N1-)-methyltransferase): S-Adenosyl-L-methionine + rRNA <=> S-Adenosyl-L-homocysteine + rRNA containing N1-methylguanine
- ModelSEED rxn07213 (S-adenosyl-L-methionine:rRNA (guanine-N1-)-methyltransferase; R07233): S-Adenosyl-L-methionine + rRNA = S-Adenosyl-homocysteine + rRNA containing N1-methylguanine
